Pathway: protein lipoylation via endogenous pathway
Organism: Bacillus cereus (strain AH820)

Class: Protein modification

Sub-pathway: protein N(6)-(lipoyl)lysine from octanoyl-[acyl-carrier-protein]
Member: Lipoyl synthase, gene lipA (BCAH820_5076), UniProt B7JDM3, EC 2.8.1.8
  [[Fe-S] cluster scaffold protein carrying a second [4Fe-4S](2+) cluster] + N(6)-octanoyl-L-lysyl-[protein] + 2 oxidized [2Fe-2S]-[ferredoxin] + 2 S-adenosyl-L-methionine + 4 H(+) = [[Fe-S] cluster scaffold protein] + N(6)-[(R)-dihydrolipoyl]-L-lysyl-[protein] + 4 Fe(3+) + 2 hydrogen sulfide + 2 5'-deoxyadenosine + 2 L-methionine + 2 reduced [2Fe-2S]-[ferredoxin] [RHEA:16585]
  Cofactors: [4Fe-4S] cluster
  Location: Cytoplasm
  Function: Catalyzes the radical-mediated insertion of two sulfur atoms into the C-6 and C-8 positions of the octanoyl moiety bound to the lipoyl domains of lipoate-dependent enzymes, thereby converting the octanoylated domains into lipoylated derivatives.
  Evidence for the pathway: by sequence model
